Organism: Pseudomonas aeruginosa PAO1
Location: Cytoplasmic
General function: lipopolysaccharide core region biosynthetic process, carbohydrate metabolic process
Specific function: D-sedoheptulose 7-phosphate isomerase activity, carbohydrate binding

## Reactions
D-sedoheptulose 7-phosphate => D-ALPHABETA-D-HEPTOSE-7-PHOSPHATE

## Gene Ontology
Component: cytoplasm
Function: D-sedoheptulose 7-phosphate isomerase activity; carbohydrate binding
Process: lipopolysaccharide core region biosynthetic process; carbohydrate metabolic process

Protein: sedoheptulose 7-phosphate isomerase GmhA (PA4425); also called yraO